A compound

[Properties]
- Formula: C34H37N3O9
- Exact mass: 631.2530
- Mol weight: 631.67

[Reactions]
- N1,N5,N10-Tricoumaroyl spermidine <=> this compound (R08984, EC 1.14.13.-)
- this compound <=> N1,N5,N10-Triferuloyl spermidine (R08985, EC 2.1.1.-)

[Pathways]
- Phenylpropanoid biosynthesis (map00940)
- Biosynthesis of secondary metabolites (map01110)

Name of this compound: N1,N5,N10-Tricaffeoyl spermidine
KEGG compound C18070

[Cross-references]
- PubChem: 96024288
- ChEBI: 81478
- J-GLOBAL: J682.359I
